A KEGG module

[Reaction steps]
1. Sulfur-carrier protein => Adenylyl-[sulfur-carrier protein]. Sulfur-carrier protein + ATP <=> Adenylyl-[sulfur-carrier protein] + Diphosphate (R07459, EC 2.7.7.73, 2.7.7.80); catalysed by sulfur carrier protein ThiS adenylyltransferase (thiF, K03148). Genes: E. coli thiF.
2. Adenylyl-[sulfur-carrier protein] => Thiocarboxy-[sulfur-carrier protein]. [Enzyme]-S-sulfanylcysteine + Adenylyl-[sulfur-carrier protein] + Reduced acceptor <=> AMP + Thiocarboxy-[sulfur-carrier protein] + [Enzyme]-cysteine + Acceptor (R07461, EC 2.8.1.11, 2.8.1.4); catalysed by tRNA uracil 4-sulfurtransferase (thiI, K03151). Genes: E. coli thiI.
3. New starting compound: Glycine => Iminoglycine. Glycine + Oxygen <=> Iminoglycine + Hydrogen peroxide (R07463, EC 1.4.3.19); catalysed by glycine oxidase (thiO, K03153).
4. 1-Deoxy-D-xylulose 5-phosphate + Iminoglycine + Thiocarboxy-[sulfur-carrier protein] => 2-[(2R,5Z)-2-Carboxy-4-methylthiazol-5(2H)-ylidene]ethyl phosphate. 1-Deoxy-D-xylulose 5-phosphate + Iminoglycine + Thiocarboxy-[sulfur-carrier protein] <=> 2-[(2R,5Z)-2-Carboxy-4-methylthiazol-5(2H)-ylidene]ethyl phosphate + Sulfur-carrier protein + 2 H2O (R10247, EC 2.8.1.10); catalysed by thiazole synthase (thiG, K03149). Genes: E. coli thiG.
5. 2-[(2R,5Z)-2-Carboxy-4-methylthiazol-5(2H)-ylidene]ethyl phosphate => 2-(2-Carboxy-4-methylthiazol-5-yl)ethyl phosphate. 2-[(2R,5Z)-2-Carboxy-4-methylthiazol-5(2H)-ylidene]ethyl phosphate <=> 2-(2-Carboxy-4-methylthiazol-5-yl)ethyl phosphate (R09977, EC 5.3.99.10); catalysed by thiazole tautomerase (transcriptional regulator TenI) (tenI, K10810).
6. New starting compound: Aminoimidazole ribotide => 4-Amino-2-methyl-5-(phosphooxymethyl)pyrimidine. Aminoimidazole ribotide + S-Adenosyl-L-methionine <=> 4-Amino-2-methyl-5-(phosphooxymethyl)pyrimidine + 5'-Deoxyadenosine + L-Methionine + Formate + CO (R03472, EC 4.1.99.17); catalysed by phosphomethylpyrimidine synthase (thiC, K03147). Genes: Arabidopsis THIC; E. coli thiC.
7. 4-Amino-2-methyl-5-(phosphooxymethyl)pyrimidine => 4-Amino-5-hydroxymethyl-2-methylpyrimidine diphosphate. ATP + 4-Amino-2-methyl-5-(phosphooxymethyl)pyrimidine <=> ADP + 4-Amino-5-hydroxymethyl-2-methylpyrimidine diphosphate (R04509, EC 2.7.4.7); catalysed by hydroxymethylpyrimidine/phosphomethylpyrimidine kinase (thiD, K00941). Genes: E. coli thiD.
8. 4-Amino-5-hydroxymethyl-2-methylpyrimidine diphosphate + 2-(2-Carboxy-4-methylthiazol-5-yl)ethyl phosphate => Thiamin monophosphate. 4-Amino-5-hydroxymethyl-2-methylpyrimidine diphosphate + 2-(2-Carboxy-4-methylthiazol-5-yl)ethyl phosphate <=> Thiamin monophosphate + Diphosphate + CO2 (R10712, EC 2.5.1.3); catalysed by thiamine-phosphate pyrophosphorylase (thiE, K00788). Genes: E. coli thiE.
9. Thiamin monophosphate => Thiamin diphosphate. ATP + Thiamin monophosphate <=> ADP + Thiamin diphosphate (R00617, EC 2.7.4.16); catalysed by thiamine-monophosphate kinase (thiL, K00946). Genes: E. coli thiL.

[Required orthologs, block by block]
1. complex of sulfur carrier protein ThiS adenylyltransferase (thiF, K03148) + sulfur carrier protein (thiS, K03154)
2. tRNA uracil 4-sulfurtransferase (thiI, K03151)
3. glycine oxidase (thiO, K03153)
4. thiazole synthase (thiG, K03149)
5. thiazole tautomerase (transcriptional regulator TenI) (tenI, K10810)
6. phosphomethylpyrimidine synthase (thiC, K03147)
7. hydroxymethylpyrimidine/phosphomethylpyrimidine kinase (thiD, K00941)
8. thiamine-phosphate pyrophosphorylase (thiE, K00788)
9. thiamine-monophosphate kinase (thiL, K00946)

[Logical definition]
K03148+K03154 K03151 K03153 K03149 K10810 K03147 K00941 K00788 K00946

Name of this module: Thiamine biosynthesis, prokaryotes, AIR (+ DXP/glycine) => TMP/TPP
KEGG module M00895
Class: Pathway modules > Metabolism of cofactors and vitamins > Cofactor and vitamin metabolism

[Pathways]
* Thiamine metabolism (map00730)
* Metabolic pathways (map01100)
* Biosynthesis of cofactors (map01240)

[References]
* Begley TP et al. Thiamin biosynthesis in prokaryotes. Arch Microbiol 171:293-300 (1999) doi:10.1007/s002030050713
* Jurgenson CT et al. The structural and biochemical foundations of thiamin biosynthesis. Annu Rev Biochem 78:569-603 (2009) doi:10.1146/annurev.biochem.78.072407.102340
